MNXR169158: reaction in the MetaNetX namespace

Reaction: oxidized [electron-transfer flavoprotein] (MNXM1090203) + (4Z,7Z,10Z,13Z,16Z,19Z)-docosahexaenoyl-CoA (MNXM1104405) = reduced [electron-transfer flavoprotein] (MNXM1090204) + (2E,4Z,7Z,10Z,13Z,16Z,19Z)-docosaheptaenoyl-CoA (MNXM34493)
Not balanced or not checked.

The same reaction in each source database:
- Rhea 48184: (4Z,7Z,10Z,13Z,16Z,19Z)-docosahexaenoyl-CoA + oxidized [electron-transfer flavoprotein] + H(+) = (2E,4Z,7Z,10Z,13Z,16Z,19Z)-docosaheptaenoyl-CoA + reduced [electron-transfer flavoprotein]
